3-carboxy-3-dimethylammonio-propyl-L-his (cpd22059) in ModelSEED biochemistry

formula C12H19N4O3R2, charge 1; SMILES *[NH2+][C@@H](Cc1c[nH]c(CC[C@@H](C(=O)[O-])[NH+](C)C)n1)C(*)=O

Synonyms: 2-[(3S)-3-carboxy-3-(dimethylamino)propyl]-L-histidine residue; 2-[(3S)-3-carboxy-3-(dimethylamino)propyl]-L-histidine zwitterionic residue; a 2-[(3S)-3-carboxy-3-(dimethylammonio)propyl]-L-histidine-[translation elongation factor 2]; a 2-[3-carboxy-3-(dimethylammonio)propyl]-L-histidine in eEF-2

MetaCyc 3-carboxy-3-dimethylammonio-propyl-L-his; ChEBI 82695

Formed in:
- S-Adenosyl-L-methionine + 2-3-CARBOXY-3-METHYLAMMONIOPROPYL-L- <=> S-Adenosyl-homocysteine + 2 H+ + 3-carboxy-3-dimethylammonio-propyl-L-his (rxn21739, EC 2.1.1.98)
Consumed in:
- S-Adenosyl-L-methionine + 3-carboxy-3-dimethylammonio-propyl-L-his <=> S-Adenosyl-homocysteine + DIPHTINE (rxn21738, EC 2.1.1.98)